holin-like protein
KEGG ortholog K05338
Symbol: lrgA

[Pathways]
* Two-component system (map02020)

[Functional classification]
* KEGG Orthology (KO) > Brite Hierarchies > Protein families: signaling and cellular processes > Transporters
* Transporters > Other transporters > Pores ion channels

[Genes in model organisms]
* Bacillus subtilis subsp. subtilis 168: ysbA

[Cross-references]
* COG: COG1380
* TC: 1.E.14.1

[References]
* Brunskill EW and Bayles KW. Identification of LytSR-regulated genes from Staphylococcus aureus. J Bacteriol 178:5810-2 (1996) PMID:8824633
* Chatfield CH et al. The putative autolysin regulator LytR in Streptococcus mutans plays a role in cell division and is growth-phase regulated. Microbiology 151:625-31 (2005) doi:10.1099/mic.0.27604-0
